DYNC1LI2: pathway-derived functional interactions
Reactome functional interaction network. Organism: Homo sapiens.

DYNC1LI2 acts on [activation] AR, FKBP4, HSP90AA1, HSP90AB1, NR3C1, NR3C2, PGR, PTGES3.
DYNC1LI2 is acted on by [activation] RAB18, RAB3GAP1, RAB3GAP2.
DYNC1LI2 is acted on by [catalysis, same complex, shared input] PLK1.
DYNC1LI2 is acted on by [catalysis] CCNB1, CCNB2, CDK1, ESPL1.
DYNC1LI2 is functionally linked, without direction, to [same complex, same reaction, shared input] CDC42, DIAPH2.
DYNC1LI2 is functionally linked, without direction, to [same complex, shared input] ACTR10, ACTR1A, AHCTF1, ANK1, ANK2, ANK3, ARCN1, ARL13B, AURKB, B9D2, BET1, BICD1, BIRC5, BUB1, BUB1B, BUB3, CAPZA1, CAPZA2, CAPZA3, CAPZB, CD55, CD59, CDC20, CDCA5, CDCA8, CENPA, CENPC, CENPE, CENPF, CENPH, CENPI, CENPK, CENPL, CENPM, CENPN, CENPO, CENPP, CENPQ, CENPS, CENPT, CENPU, CETN1, CFTR, CKAP5, CLASP1, CLASP2, CLIP1, COPA, COPB1, COPB2, COPE, COPG1, COPG2, COPZ1, COPZ2, DCTN1, DCTN2, DCTN3, DCTN4, DCTN5, DCTN6, DSN1, DYNC1H1, DYNC1I1, DYNC1I2, DYNLL1, DYNLL2, EML4, ERCC6L, FOLR1, GALNT1, GALNT2, HDAC6, IFT88, INCENP, INS, ITGB3BP, KDELR1, KIF18A, KIF2A, KIF2B, KIF2C, KNL1, KNTC1, MAD1L1, MAD2L1, MAPRE1, MIS12, NDC80, NDE1, NDEL1, NSL1, NUDC, NUF2, NUP107, NUP133, NUP160, NUP37, NUP43, NUP85, NUP98, PAFAH1B1, PARK7, PCNT, PDS5A, PDS5B, PMF1, PPP1CC, RAB1B, RAB6A, RAD21, RANBP2, RANGAP1, RCC2, RPS27, RPS27A, SEC13, SEH1L, SGO1, SGO2, SKA1, SKA2, SMC1A, SMC3, SPC24, SPC25, SPDL1, SPTA1, SPTAN1, SPTB, SPTBN1, SPTBN2, SPTBN4, SPTBN5, STAG1, STAG2, TAOK1, TMED10, TMED2, TMED3, TMED7, TMED9, UBA52, UBB, UBC, USO1, WAPL, XPO1, YKT6, ZW10.
DYNC1LI2 is functionally linked, without direction, to [same complex, shared input] ZWILCH, ZWINT.
DYNC1LI2 is functionally linked, without direction, to [same complex] HAP1, HTT, TUBB, TUBB1, TUBB2A, TUBB2B, TUBB3, TUBB4A, TUBB4B, TUBB6, TUBB8.
DYNC1LI2 is functionally linked, without direction, to [shared input] AAAS, ACTR1B, COG1, COG2, COG3, COG4, COG5, COG6, COG7, COG8, DYNC1LI1, GOLGA2, GOLGB1, GORASP1, HLA-DPA1, HLA-DPB1, HLA-DQA1, HLA-DQA2, HLA-DQB1, HLA-DQB2, HLA-DRA, HLA-DRB1, HLA-DRB3, HLA-DRB4, HLA-DRB5, KIF11, KIF15, KIF22, KIF23, KIF26A, KIF3A, KIF3B, KIF3C, KIF4A, KIF4B, KIF5A, KIFAP3, KLC1, KLC2, NDC1, NUP153, NUP155, NUP188, NUP205, NUP210, NUP214, NUP35, NUP42, NUP50, NUP54, NUP58, NUP62, NUP88, NUP93, OSBPL1A, POM121, POM121C, RAB7A, RACGAP1, RAE1, RILP, TMEM115, TPR.